Phospholipids
Sparus aurata, Comparative Toxicogenomics Database, MeSH D010743

Effects on cell and tissue processes:
- [bisphenol A results in decreased lipid homeostasis] which results in decreased abundance of Phospholipids, in Liver (PMID 29933238)
